iSynCJ816: Pyrimidine metabolism
Organism: Synechocystis sp. PCC 6803
3 reactions and 4 genes.
The model file names no subsystems; reactions are grouped by the subsystem or pathway that their identifiers have in BiGG, VMH, KEGG or MetaCyc, so a group may be only a fragment of its pathway.

- DUMP C9H11N2O8P + H+ + 5,10-Methylenetetrahydrofolate + NADPH → DTMP C10H13N2O8P + NADP+ + 5,6,7,8-Tetrahydrofolate in the cytosol. Thymidylate synthase (FAD dependent) (EC 2.1.1.148), encoded by SGL_RS04435.
- Cytosine + Alpha-D-Ribose 1-phosphate ⇌ Cytidine + Phosphate in the cytosol. Pyrimidine-nucleoside phosphorylase (cytosine) (EC 2.4.2.2), encoded by SGL_RS05165.
- H+ + IDP C10H11N4O11P2 + Phosphoenolpyruvate → ITP C10H11N4O14P3 + Pyruvate in the cytosol. Pyruvate kinase(5) (EC 2.7.1.40), encoded by SGL_RS15640 or pyk.

Genes: SGL_RS04435, SGL_RS05165, SGL_RS15640, pyk